SEED subsystem: Alkanesulfonates Utilization

Alkanesulfonates are used in sulfur utilization. See the cysteine biosynthesis subsystem. Basically there is an ABC transporter and then the converter to sulfite


For consideration in this subsystem each protein MUST be in a cluster. Individual proteins are not allowed because you cannot tell their function.